D-Glucose 1-phosphate = D-Glucose 6-phosphate ( Glycolysis and Gluconeogenesis )
Source: INOH, through Pathway Commons. Organism: Homo sapiens.
Genes (1): PGM1
Small molecules (2): D-glucopyranose 6-phosphate; alpha-D-glucose 1-phosphate
Pathway Commons derived these pairs by rule from the database's reactions. Any PMIDs belong to those reactions, and may not test the pair. Where INOH names a whole class, such as kinases, every member is listed, tested or not.

Network:
alpha-D-glucose 1-phosphate is consumed under control of PGM1.
D-glucopyranose 6-phosphate is consumed under control of PGM1 [PMID 2533352].
alpha-D-glucose 1-phosphate is used to produce D-glucopyranose 6-phosphate.
D-glucopyranose 6-phosphate is used to produce alpha-D-glucose 1-phosphate.
PGM1 controls production of alpha-D-glucose 1-phosphate; D-glucopyranose 6-phosphate [PMID 2533352].